antitoxin VapB14
KEGG ortholog K28269
Symbol: vapB14
